Relations of Homo sapiens MAX in PhosphoSitePlus, through Pathway Commons

MAX has its phosphorylation controlled by CSNK2A1 [PMID 7735324, 8018564, 11535131, 17081983, 19413330, 19651622 and 16 more].